Regulator: FOXP4 (forkhead box P4)
Species: Homo sapiens
Database: CollecTRI2
Regulator class: DNA-binding transcription factor
Content: signed links from curated resources and from text mining of abstracts (ExTRI2); counts in brackets are statements of an increase or a decrease

Activated targets (4):
- MMP2 (matrix metallopeptidase 2): ExTRI2; PMID 33936279
- CTNNB1 (catenin beta 1): ExTRI2; PMID 34970490
- TGFB1 (transforming growth factor beta 1): ExTRI2; PMID 33936279
- MMP9 (matrix metallopeptidase 9): ExTRI2; PMID 33936279

Repressed targets (4):
- FOXP1 (forkhead box P1): GEREDB; PMID 18561326
- FOXP2 (forkhead box P2): ExTRI2, GEREDB (1 up, 1 down); PMID 18561326, 28507505
- LEF1 (lymphoid enhancer binding factor 1): ExTRI2 (1 up, 1 down); PMID 34590150
- NPY (neuropeptide Y): ExTRI2; PMID 27088802

Targets with no sign in the literature, given a positive sign by the database's default rules (3):
- SNAI1 (snail family transcriptional repressor 1): ExTRI2; PMID 31040716
- SNAI2 (snail family transcriptional repressor 2): ExTRI2; PMID 30930991
- UCP1 (uncoupling protein 1): ExTRI2; PMID 34384787
